Pathway figure: Cargo recognition and packaging in selective macroautophagy
Paper: Dynamic regulation of macroautophagy by distinctive, ubiquitin-like proteins. Daniel J. Klionsky, et al. Nat Struct Mol Biol. ;21(4):336-345. PMC4036234, F2
Candidate Homo sapiens genes, from OCR of the figure and alias matching: PEX3, LGALS8, SQSTM1, OPTN, CALCOCO2

Caption: Cargo recognition and packaging in selective macroautophagy. Different types of selective autophagy are illustrated. The yeast cytoplasm-to-vacuole targeting (Cvt) pathway is a biosynthetic process that delivers certain resident hydrolases to the vacuole. The propeptide of precursor aminopeptidase I (prApe1) is the key ligand that binds the Atg19 receptor. The latter interacts with the scaffold Atg11, and also contains an AIM motif for binding Atg8, connecting the cargo with the phagophore. A similar process occurs during mitophagy and pexophagy, where Atg32 and Atg36 act as receptors that bind both Atg11 and Atg8. During xenophagy in mammalian cells invasive bacteria may first be recognized by LGALS8 and subsequently by ubiquitin, which act as ligands. Receptors, including CALCOCO2/NDP52, SQSTM1 and OPTN bind the ligands and one or more of the Atg8 orthologs. Ams1, α-mannosidase; GBRP, GABARAP; PAS, phagophore assembly site.
